VCF2 (Homo sapiens): relations recorded in Comparative Toxicogenomics Database
This database curates links between chemicals and genes. Its gene-to-gene pairs are inferred by rule, often only because both genes are linked to the same chemical, so the cited papers may not show a direct effect.

VCF2 has its state changed by ABCC1 [PMID 12018890, 23052202, 26598702]; AQP7 [PMID 11972053, 32406909]; AQP9 [PMID 11972053, 15336539, 16968895, 19100828, 19341753, 23563754 and 3 more]; AS3MT [PMID 28537708, 32406909]; CSF3 [PMID 22940758, 26598702]; CTSL [PMID 23968587, 32406909]; GSTO1 [PMID 16930657, 32406909]; PNP [PMID 12928150, 19248796, 32406909]; SLC2A1 [PMID 17064664, 26598702]; SLCO1B1 [PMID 16479312, 32406909].
VCF2 is affected by Arsenic Trioxide [PMID 26598702]; CH-223191 [PMID 28655636]; Lactic Acid [PMID 30851411]; arsenite(3-) [PMID 32406909]; benzo[a]pyrene [PMID 27901495]; copper(II) sulfate [PMID 19549813]; doxorubicin [PMID 29803840]; formaldehyde [PMID 23649840]; lithium chloride [PMID 23527032]; methylmercury chloride [PMID 28001369]; paracetamol [PMID 26690555]; perfluorooctane-1-sulfonic acid [PMID 25812627]; perfluorooctanoic acid [PMID 25812627]; valproic acid [PMID 23179753, 25979313].
VCF2 is in a complex with G3BP1.